# TAF1
Organism: Homo sapiens
Identifier: P21675
Protein name: Transcription initiation factor TFIID subunit 1

Regulation collected from pathway and interaction resources:
TAF7 (Transcription initiation factor TFIID subunit 7) inhibits TAF1 [HINT, HPRD, Lit-BM-17, SPIKE, Wang; PMID 11592977, 14580349, 18391197, 25412659, 27007846, 30442764, 33795473, 33958484, 36201575, 38127763, 7824954, 16713569]
TAF1 (Transcription initiation factor TFIID subunit 1) acts on TAF1 [HINT, HPRD, dbPTM, iPTMnet; PMID 22464331, 26365797, 30756207, 35191694, 8650542, 8625415]
RB1 (Retinoblastoma-associated protein) inhibits TAF1 [DIP, HINT, HPRD, Lit-BM-17, SPIKE, Wang; PMID 7724524, 11126356, 9242374, 9858607, 16713569]
CREB1 (Cyclic AMP-responsive element-binding protein 1) activates TAF1 [CA1, Cui2007, Wang; PMID 7615553, 7906413]
TP53 (Cellular tumor antigen p53) inhibits TAF1 [SPIKE, Wang; PMID 16713569]
Signalling regulators without a cited paper, each activates TAF1: ACTB, ARID1A, CIITA, ERCC2, ERCC3, GTF2H1, GTF2H3, GTF2H4, NF1, SMARCA4, SMARCB1, SMARCC1, SMARCC2, SMARCD1, SMARCE1 [Wang]
E2F4 (Transcription factor E2F4) regulates transcription of TAF1 [HTRIdb; PMID 17531812]
FOXP3 (Forkhead box protein P3) regulates transcription of TAF1 [HTRIdb; PMID 20554955]
Small molecules without a cited paper, each acts on TAF1: 31703 [CancerDrugsDB]
Binding partners, no direction known: APC [SPIKE; PMID 20936779]; BRMS1 [HPRD, SPIKE; PMID 16919237, 17145710]; H3C3 [HINT, Lit-BM-17; PMID 14731392, 20393127]; H4C6 [HINT, Lit-BM-17, SPIKE; PMID 14731392, 20393127, 26365797, 16713569]; MAX [SPIKE; PMID 20936779]; RANBP2 [SPIKE; PMID 20936779]

Intercellular roles and location: intracellular, receptor